2-O-(6-Phospho-alpha-mannosyl)-D-glycerate + H2O <=> D-Mannose 6-phosphate + D-Glycerate
KEGG reaction R09645

## Equation
2-O-(6-Phospho-alpha-mannosyl)-D-glycerate + H2O <=> D-Mannose 6-phosphate + D-Glycerate

## Compounds
- H2O (C00001, H2O)
- D-Glycerate (C00258, C3H6O4)
- D-Mannose 6-phosphate (C00275, C6H13O9P)
- 2-O-(6-Phospho-alpha-mannosyl)-D-glycerate (C16699, C9H17O12P)

## Substrate-product pairs
- D-Glycerate / 2-O-(6-Phospho-alpha-mannosyl)-D-glycerate (RC00397)
- D-Mannose 6-phosphate / 2-O-(6-Phospho-alpha-mannosyl)-D-glycerate (RC00746)

## Enzymes
- (EC 3.2.1.-)

## Orthologs
- 2-O-(6-phospho-alpha-D-mannosyl)-D-glycerate hydrolase (mngB, K15524): E. coli mngB

## Comment
- 2-O-(6-phospho-alpha-D-mannosyl)-D-glycerate 6-phosphomannohydrolase
